SHOX2: innate immunity interactions
Curated in InnateDB. Organism: Homo sapiens.

SHOX2 interacts with ELAVL1 (physical association; SHOX2 rna). anti bait coimmunoprecipitation, epithelial cell, cervical cancer cell line, PMID 19322201